Pathway: SARS-CoV CYTOKINE STORM (part 1 of 2)
Organism: Homo sapiens
SIGNOR pathway: SIGNOR-SCCSView

Inflammation is an essential part of the immune response. Unfortunately, SARS-CoV-2 infection induces a massive and prolonged inflammatory responses in some patients, known as "cytokine storm". Cytokine storm results from the effects of a combination of several immune-active molecules: interferons, chemokines, interleukins (eg Interferon γ, interleukin IL-1B, IL-6, IL-12, CXCL10, CCL2 and TNF-alpha) represent the main components involved in its development. The uncontrolled production and secretion of these factors cause a massive and generalized inflammatory response that could culminates into ARDS (acute respiratory distress syndrome) or acute lung injury, two clinical conditions with high mortality rate. Efficent control of the cytokine storm is the key to improving the treatment success and reducing the mortality rate of patients with COVID-19.

Causal relations, from stimulus to outcome:
- JUN (Transcription factor Jun) is a component of AP1 (complex).
  Evidence (PMID 1904542; Homo sapiens): The proteins encoded by the proto-oncogenes c-fos and c-jun (Fos and Jun, respectively) form a heterodimeric complex that regulates transcription by interacting with the DNA-regulatory element known as the activator protein 1 (AP-1) binding site.
  Evidence (PMID 25875593; Homo sapiens): C-Fos dimerizes with c-Jun to form the transcription activator protein-1 (AP-1) which binds to the specific recognition site.
  Evidence (PMID 3142692; in vitro): The c-Jun and c-fos proto-oncogenes encode proteins that form a complex which regulates transcription from promoters containing AP-1 activation elements. c-Jun has specific DNA binding activity, while c-Fos has homology to the putative DNA binding domain of c-Jun.
  Evidence (PMID 2467839; in vitro): The protein products of the fos (Fos) and jun (Jun) proto-oncogenes have been shown to associate with a DNA element known as the transcription factor activator protein-1 (AP-1) binding site. Jun (previously known as the Fos-binding protein p39) and Fos form a protein complex in the nucleus. These data demonstrate a cooperative interaction between the protein products of two proto-oncogenes with a DNA element involved in transcriptional regulation.
- STAT1 (Signal transducer and activator of transcription 1-alpha/beta) is a component of ISGF3 complex (complex).
  Evidence (PMID 8943351; in vitro; 2): The first STAT-containing transcription factor to be studied, the alpha-interferon-induced ISGF3, is composed of a Stat1:2 heterodimer and a weak DNA-binding protein, p48. The p48 and Stat1:2 heterodimer do not associate stably in the absence of DNA, but we show that amino acids approximately 150 to 250 of Stat1 and a COOH-terminal portion of p48 exhibit physical interaction, implying contact that stabilizes ISGF3
- chloroquine (chemical) down-regulates the quantity of TNF (indirect).
  Evidence (PMID 32283152; Homo sapiens): Chloroquine inhibits the production and release of TNF and IL-6, which indicates that chloroquine may suppress the cytokine storm in patients infected with COVID-19.
- chloroquine (chemical) down-regulates the quantity of IL6 (indirect).
  Evidence (PMID 32283152; Homo sapiens): Chloroquine inhibits the production and release of TNF and IL-6, which indicates that chloroquine may suppress the cytokine storm in patients infected with COVID-19.
- IFNB1 (Interferon beta) up-regulates JAK1 (indirect).
  Evidence (PMID 10918594; Homo sapiens): Early events in type i ifn signaling are tyrosine phosphorylation of the type i ifn receptor subunits (ifnar1 and ifnar2), and the activation of the receptor-associated tyk-2 and jak-1 janus kinases
- IFNB1 up-regulates the activity of IFNAR (complex) by binding.
  Evidence (PMID 11278538; Homo sapiens): Ifn-alpha, ifn-beta, and ifn-omega, induce somewhat different cellular effects but act through a common receptor complex, ifnar, composed of subunits ifnar-1 and ifnar-2.
- CXCL10 (C-X-C motif chemokine 10) up-regulates Immune_response (phenotype) (indirect).
  Evidence (PMID 32283152; Homo sapiens): High levels of expression of IL-1B, IFN-γ, IP-10, and monocyte chemoattractant protein 1 (MCP-1) have been detected in patients with COVID-19. These inflammatory cytokines may activate the T-helper type 1 (Th1) cell response. Th1 activation is a key event in the activation of specific immunity.
- CXCL10 up-regulates ARDS (phenotype) (indirect).
  Evidence (PMID 32446778; Homo sapiens): Taken together, these data clearly indicate that, in SARS-CoV in-fection, ARDS is the ultimate result of a cytokine storm. In this scenario,the release by immune effector cells of large amounts of pro-in-flammatory cytokines (IFNα, IFNγ, IL-1β, IL-6, IL-12, IL-18, IL-33,TNFα, TGFβ) and chemokines (CXCL10, CXCL8, CXCL9, CCL2, CCL3,CCL5) precipitates and sustains the aberrant systemic inflammatoryresponse. The cytokine storm is readily followed by theimmune system "attacking" the body, which in turn will cause ARDSand multiple organ failure, the final result being death, at least in themost severe cases of SARS-CoV-2 infection
- Host translation inhibitor nsp1 (Replicase polyprotein 1ab, Severe acute respiratory syndrome-related coronavirus) down-regulates the activity of IRF7 (indirect).
  Evidence (PMID 17715225; Homo sapiens): SARS-CoV nsp1 inhibits virus-dependent activation of IRF3 and IRF7.
- Host translation inhibitor nsp1 (Replicase polyprotein 1ab, Severe acute respiratory syndrome-related coronavirus) down-regulates the activity of STAT1 (indirect).
  Evidence (PMID 17715225; Homo sapiens, HEK-293 cell): We mapped a strong inhibitory activity to SARS-CoV nonstructural protein 1 (nsp1) and show that expression of nsp1 significantly inhibited the activation of all three virus-dependent signaling pathways. We show that expression of nsp1 significantly inhibited IFN-dependent signaling by decreasing the phosphorylation levels of STAT1 while having little effect on those of STAT2, JAK1, and TYK2.
- Host translation inhibitor nsp1 (Replicase polyprotein 1ab, Severe acute respiratory syndrome-related coronavirus) down-regulates the activity of JUN (indirect).
  Evidence (PMID 17715225; Homo sapiens, HEK-293 cell): SARS-CoV nsp1 inhibits c-Jun expression and phosphorylation.
- Uridylate-specific endoribonuclease (Replicase polyprotein 1ab, Severe acute respiratory syndrome-related coronavirus) down-regulates the activity of EIF2AK2 (indirect).
  Evidence (PMID 28158275; Homo sapiens): Here we show that the coronavirus endonuclease (EndoU) activity is key to prevent early induction of double-stranded RNA (dsRNA) host cell responses. Replication of EndoU-deficient coronaviruses is greatly attenuated in vivo and severely restricted in primary cells even during the early phase of the infection. Collectively our results demonstrate that the coronavirus EndoU efficiently prevents simultaneous activation of host cell dsRNA sensors, such as Mda5, OAS and PKR. It is thus tempting to propose that viral dsRNA represents the natural substrate of the coronavirus EndoU. However, it remains to be determined which kind of viral dsRNA is cleaved by the EndoU or triggers Mda5, OAS, and PKR activation.
- S (Spike glycoprotein, Severe acute respiratory syndrome-related coronavirus) up-regulates the activity of TLR2 by binding.
  Evidence (PMID 19185596; Homo sapiens, peripheral blood mononuclear cell): S protein is a ligand for human TLR2. S protein utilizes toll-like receptor 2(TLR 2) to increase IL-8 production.Our results show that SARS S protein in a soluble form increased IL-8 production through hTLR2 ligand interaction.
- S (Spike glycoprotein, Severe acute respiratory syndrome-related coronavirus) up-regulates the quantity of TNF (indirect).
  Evidence (PMID 17412287; Homo sapiens, macrophage): The ability of S-protein to induce TNF-a
- S (Spike glycoprotein, Severe acute respiratory syndrome-related coronavirus) up-regulates the quantity of IL6 (indirect).
  Evidence (PMID 17412287; Homo sapiens, macrophage): The ability of S-protein to induce TNF-a
- S (Spike glycoprotein, Severe acute respiratory syndrome-related coronavirus) up-regulates the quantity of CXCL8 (indirect).
  Evidence (PMID 17412287; Homo sapiens, macrophage): The ability of S-protein to induce TNF-a
- N (Nucleoprotein, Severe acute respiratory syndrome-related coronavirus) up-regulates the activity of AP1 (complex).
  Evidence (PMID 14623261; Homo sapiens): Taken together, we have shown that the coronavirus N protein can activate AP-1 signal transduction pathway.
- N (Nucleoprotein, Severe acute respiratory syndrome-related coronavirus) down-regulates the activity of NfKb-p65/p50 (complex) (indirect).
  Evidence (PMID 17108024; Homo sapiens): The data presented here indicate that N protein inhibits interferon production, while ORF 3b and ORF 6 proteins are able to inhibit both interferon production and interferon signaling. IRF-3 activation is inhibited in cells that express ORF 3b, ORF 6, or N protein, and NF-κB is inhibited in cells expressing N protein.
- 3a (ORF3a protein, Severe acute respiratory syndrome-related coronavirus) down-regulates the quantity of IFNAR (complex) (indirect).
  Evidence (PMID 20020050; Homo sapiens): The 3a protein was found to induce serine phosphorylation within the IFN alpha-receptor subunit 1 (IFNAR1) degradation motif and to increase IFNAR1 ubiquitination. Confocal microscopic analysis showed increased translocation of IFNAR1 into the lysosomal compartment and flow cytometry showed reduced levels of IFNAR1 in 3a-expressing cells. These results provide further mechanistic details of the pro-apoptotic effects of the SARS-CoV 3a protein, and suggest a potential role for it in attenuating interferon responses and innate immunity.
- 3b (ORF3b protein, Severe acute respiratory syndrome-related coronavirus) up-regulates the activity of AP1 (complex) (indirect).
  Evidence (PMID 21561061; Homo sapiens): SARS-CoV Accessory Protein 3b Induces AP-1 TranscriptionalActivity
- 6 (ORF6 protein, Severe acute respiratory syndrome-related coronavirus) down-regulates the activity of STAT1 by relocalization (indirect).
  Evidence (PMID 17108024; Homo sapiens): ORF 6 protein inhibits the translocation of STAT1.SARS-CoV ORF 6 protein, but not ORF 3b or N protein, was able to inhibit the translocation of STAT1-GFP to the nucleus. A higher magnification of the image of ORF 6 protein in cells transfected with STAT1-GFP and treated with IFN-β shows that ORF 6 protein does not colocalize with STAT1, indicating that ORF 6 does not directly interact with STAT1
- TLR2 (Toll-like receptor 2) down-regulates the activity of NfKb-p65/p50 (complex) (indirect).
  Evidence (PMID 19185596; Homo sapiens, peripheral blood mononuclear cell): S protein is a ligand for human TLR2. S protein utilizes toll-like receptor 2(TLR 2) to increase IL-8 production.Our results show that SARS S protein in a soluble form increased IL-8 production through hTLR2 ligand interaction. we have provided evidence that S protein induces IL-8 in PBMC in vitro and in THP-1 cells. The ability of S protein to increase IL-8 mRNA was mediated by activation of NF-κB possibly via TLR2 ligand and could be inhibited by the NF-κB inhibitor TPCK. The ability to detect elevated NF-κB transcription factor activity in the nucleus in response to S protein suggests that this most likely occurs by the mechanism of induction. Moreover increased secretion of IL-8 and IL-6 cytokines indicated that levels of proinflammatory mediators could be enhanced by S protein interaction with monocyte macrophages and could stimulate NK, neutrophil and monocyte migration to the site of infection.
- TNF (Tumor necrosis factor) increases the expression of IL6 by transcriptional regulation (indirect).
  Evidence (PMID 32446778; Homo sapiens; doi: 10.1016/j.cytogfr.2020.05.003): Interleukin-6 (IL-6) deserves a more extensive discussion in view of its involvement in the coronavirus-induced cytokine storm. The production of this cytokine is increased by IL-1β and tumor necrosis factor (TNF- α)
- TNF up-regulates ARDS (phenotype) (indirect).
  Evidence (PMID 32446778; Homo sapiens): Taken together, these data clearly indicate that, in SARS-CoV in-fection, ARDS is the ultimate result of a cytokine storm. In this scenario,the release by immune effector cells of large amounts of pro-in-flammatory cytokines (IFNα, IFNγ, IL-1β, IL-6, IL-12, IL-18, IL-33,TNFα, TGFβ) and chemokines (CXCL10, CXCL8, CXCL9, CCL2, CCL3,CCL5) precipitates and sustains the aberrant systemic inflammatoryresponse. The cytokine storm is readily followed by theimmune system "attacking" the body, which in turn will cause ARDSand multiple organ failure, the final result being death, at least in themost severe cases of SARS-CoV-2 infection
- TNF up-regulates the activity of NfKb-p65/p50 (complex) (indirect).
  Evidence (PMID 8530143; Homo sapiens): Data from our laboratory demonstrate that the TNF signal transduction pathway-mediating NF-kappa B activation involves two phospholipases, a phosphatidylcholine-specific phospholipase C (PC-PLC) and an endosomal acidic sphingomyelinase (aSMase). The aSMase activation by TNF is secondary to the generation of 1,2-diacylglycerol (DAG) produced by a TNF-responsive PC-PLC. SMase and its product ceramide induce degradation of the NF-kappa B inhibitor I kappa B as well as NF-kappa B activation.
- TNF up-regulates Inflammation (phenotype) (indirect).
  Evidence (PMID 18231581; Homo sapiens): Induction and over-production of proinflammatory cytokines and chemokines, such as IL-6, IL-8, TNF-a and INF-c, were considered to be main mediators in the pathogenesis of SARS
- TNF up-regulates the activity of Inflammation (phenotype) (indirect).
  Evidence (PMID 23685857; Homo sapiens): Tumor necrosis factor α (TNF-α, also known as cachectin) is a strong pro-inflammatory cytokine which plays an important role in the immune system during inflammation, cell proliferation, differentiation and apoptosis
- IL6 (Interleukin-6) up-regulates the activity of IL6R by binding.
  Evidence (PMID 18923185; Homo sapiens): IL-6 and IL-11 are the only members of the family that signal via the induction of a gp130 homodimer after binding their specific -receptors, IL-6R and IL-11R. When IL-6 binds to the homodimerized IL-6Rα/gp130Rβ, it results in a signaling cascade that is initiated by the autophoshorylation and activation of JAK.
- IL6 up-regulates the activity of IL6ST by binding.
  Evidence (PMID 15895091; Homo sapiens, leukemia cell): A crystal structure of the ligand-binding domains of gp130 in complex with human interleukin-6 (il-6) and its a-receptor (il-6ralpha) revealed a hexameric architecture in which the gp130 membrane-distal regions were approximately 100 a apart, in contrast to the close apposition seen between short cytokine receptor complexes.
- IL6 up-regulates the activity of STAT3 (indirect).
  Evidence (PMID 23869758; Rattus norvegicus, skeletal muscle): IL-6 induced dose-dependent increase in satellite cell proliferation by activating the JAK2/STAT3/cyclin D1 pathway.Treatment with 1 ng/ml IL-6 for 3 h significantly increased p-STAT3+/MyoD+ cell numbers by 44% compared to control media only .
- IL6 up-regulates Inflammation (phenotype) (indirect).
  Evidence (PMID 18231581; Homo sapiens): Induction and over-production of proinflammatory cytokines and chemokines, such as IL-6, IL-8, TNF-a and INF-c, were considered to be main mediators in the pathogenesis of SARS
- IL6 up-regulates IL6R by binding.
  Evidence (PMID 23663276; Homo sapiens, muscle, skeletal muscle): In classical il-6 signaling, the cytokine first binds to the membrane-bound il-6 receptor (il-6r;cd126) that is induced to associate with a homodimer of gp130 which then transmits the intracellular signal.
  Evidence (PMID 8676083; Homo sapiens, neuron, brain): We first observed that cultured mouse embryonic dorsal root ganglia exhibited dramatic neurite extension by simultaneous addition of il-6 and soluble il-6r (sil-6r), a complex that is known to interact with and activate a signal transducing receptor component, gp130
  Evidence (PMID 15895091; Homo sapiens): We show that the augmentation of the il6 signal by recombinant il6 receptors (ril6r) delivery allows the functional recovery of phagocytes in a peritonitis mouse model.
- IL6 up-regulates the activity of IL6ST (indirect).
  Evidence (PMID 8511589; in vitro): The biological functions of interleukin-6 (IL-6) are mediated through a signal-transducing component of the IL-6 receptor, gp130, which is associated with the ligand-occupied IL-6 receptor (IL-6R) protein. Binding of IL-6 to IL-6R induced disulfide-linked homodimerization of gp130. Tyrosine kinase activity was associated with dimerized but not monomeric gp130 protein. Substitution of serine for proline residues 656 and 658 in the cytoplasmic motif abolished tyrosine kinase activation and cellular responses but not homodimerization of gp130.
- CXCL8 (Interleukin-8) up-regulates ARDS (phenotype) (indirect).
  Evidence (PMID 32446778; Homo sapiens): Taken together, these data clearly indicate that, in SARS-CoV in-fection, ARDS is the ultimate result of a cytokine storm. In this scenario,the release by immune effector cells of large amounts of pro-in-flammatory cytokines (IFNα, IFNγ, IL-1β, IL-6, IL-12, IL-18, IL-33,TNFα, TGFβ) and chemokines (CXCL10, CXCL8, CXCL9, CCL2, CCL3,CCL5) precipitates and sustains the aberrant systemic inflammatoryresponse. The cytokine storm is readily followed by theimmune system "attacking" the body, which in turn will cause ARDSand multiple organ failure, the final result being death, at least in themost severe cases of SARS-CoV-2 infection
- CXCL8 up-regulates Inflammation (phenotype) (indirect).
  Evidence (PMID 18231581; Homo sapiens): Induction and over-production of proinflammatory cytokines and chemokines, such as IL-6, IL-8, TNF-a and INF-c, were considered to be main mediators in the pathogenesis of SARS
- EIF2AK2 (Interferon-induced, double-stranded RNA-activated protein kinase) up-regulates EIF2AK2 by phosphorylation at Thr90 (SPLLLTTtNSSEGLS), Thr258 (DMKETKYtVDKRFGM), Ser83 (NKEKKAVsPLLLTTT), Thr89 (VSPLLLTtTNSSEGL), Thr88 (AVSPLLLtTTNSSEG), Ser242 (NQRKAKRsLAPRFDL), Thr255 (DLPDMKEtKYTVDKR).
  Evidence (PMID 11152499; Homo sapiens): Taken together, these results show that pkr is autophosphorylated on serine 83 and threonines 88, 89, and 90, that this autophosphorylation may enhance kinase activation, and that the inhibition of pkr by hcv e2 is not solely due to duplication of and competition with these autophosphorylation sites.
  Evidence (PMID 11152499; Homo sapiens): We previously identified four autophosphorylated amino acids and elucidated their participation in pkr activation.Replacement Of all four of these residues in pkr with alanines did not dramatically affect kinase activity in vitro or in yeast saccharomyces cerevisiae.However, when coupled with mutations of serine 242 and threonines 255 and 258 in the central region, these mutations increased pkr protein expression in mammalian cells, consistent with diminished kinase activity.
- EIF2AK2 up-regulates Immune_response (phenotype) (indirect).
  Evidence (PMID 27712625; Homo sapiens): The activated kinases then phosphorylate the signal transducers and transcription factors STAT1 and STAT2, which form a complex with IRF9 (ISGF3) that enters the nucleus to transactivate promoters of an antiviral gene expression program. Genes that are specifically upregulated by IFNs are collectively called ISGs (IFN-stimulated genes). The kinase PKR is an ISG product acting as a signaling PRR on one hand (see earlier), but its main function in antiviral defense is the inhibition of protein synthesis.PKR has a broad antiviral spectrum.
- EIF2AK2 up-regulates the activity of EIF2AK2 by phosphorylation at Tyr101 (EGLSMGNyIGLINRI), Tyr293 (HRIDGKTyVIKRVKY), Tyr162 (QLAAKLAyLQILSEE), Thr446 (LKNDGKRtRSKGTLR), Thr451 (KRTRSKGtLRYMSPE).
  Evidence (PMID 16373505; in vitro): PKR autophosphorylates on Y101, Y162, and Y293 in vitro. Site-specific tyrosine phosphorylation is essential for efficient dsRNA-binding, dimerization, kinase activation and eIF2alpha phosphorylation of PKR.
  Evidence (PMID 11337501; Saccharomyces cerevisiae): Trans-autophosphorylation of Thr-446 and Thr-451 by the two kinase moieties in a PKR dimer. autophosphorylation in the activation loop would promote proper alignment of key catalytic residues, or the correct orientation of the two lobes of the PKR kinase domain, required for substrate binding or phosphoryl transfer
  Evidence (PMID 16373505; Homo sapiens, HT-1080 cell): PKR autophosphorylates on Y101, Y162, and Y293. The introduction of the Y293F mutation causes significant defects in PKR autophosphorylation and eIF2α phosphorylation, providing evidence for a critical function of this phosphorylated residue.
  Evidence (PMID 11337501; Homo sapiens, HeLa cell): Taken together, our findings support the idea that binding of pkr to dsrna increases autophosphorylation in the activation loop of the kinase domain (fig. 9). Because dsrna binding promotes dimerization, this would facilitate trans-autophosphorylation of thr-446 and thr-451 by the two kinase moieties in a pkr dimer
  Evidence (PMID 16373505; Homo sapiens, HT-1080 cell): PKR autophosphorylates on Y101, Y162, and Y293. unctional characterization of Y101F and Y162F mutants revealed that phosphorylation at these sites is needed for efficient dsRNA binding and kinase dimerization and activation.
- EIF2AK2 up-regulates the activity of STAT3 by phosphorylation at Tyr705 (DPGSAAPyLKTKFIC), Ser727 (NTIDLPMsPRTLDSL).
  Evidence (PMID 25360179; Homo sapiens): Silencing PKR gene expression in HepG2 cells with siRNA reduced STAT3 phosphorylation at Tyr705 and Ser727 (XREF_FIG). The results also revealed that PKR activates STAT3, a transcription factor associated with primary liver tumors, which is suggested to promote tumor cell proliferation.
- JAK1 (Tyrosine-protein kinase JAK1) up-regulates the activity of STAT1 by phosphorylation at Tyr701 (DGPKGTGyIKTELIS).
  Evidence (PMID 9020188; Homo sapiens, HEK-293 cell): The stat1 and stat2 proteins are present in the cytoplasm of untreated cells;upon stimulation with ifn-g they become rapidly activated by tyrosine phosphorylation at a single site catalyzed by receptor associated jak (janus) kinases.
  Evidence (PMID 11823427; Homo sapiens, HeLa cell): The central event in cytokine_dependent transcriptional regulation is phosphorylation of STATs on a single tyrosine residue at their C_terminus (Darnell, 1997b). The reaction is catalyzed by cytokine receptor_associated tyrosine kinases of the Janus type (Jak) at the cell membrane and triggers the homo_ and heterodimerization of STAT molecules via reciprocal phosphotyrosine SH2 domain interactions
  Evidence (PMID 7657660; in vitro): Stat1 was phosphorylated at tyr 701 in jak immune complex kinase reaction. The stat1 and stat2 proteins are present in the cytoplasm of untreated cells;upon stimulation with ifn-g, They become rapidly activated by tyrosine phosphorylation at a single site catalyzed by receptor associated jak (janus) kinases.
- JAK1 up-regulates STAT1 by phosphorylation.
  Evidence (PMID 21576360; Homo sapiens): When IFN-γ binds to its receptor, the receptor-associated protein tyrosine kinases Janus kinase I (JAK1) and JAK2 are activated (37). This leads to the phosphorylation of STAT1, which then dimerizes, translocates to the nucleus, and activates its target promoters, including the pIV promoter of Ciita
- JAK1 up-regulates the activity of STAT3 by phosphorylation at Tyr705 (DPGSAAPyLKTKFIC).
  Evidence (PMID 19723038; Homo sapiens): The activation of stat-3 is regulated by phosphorylation of tyrosine 705 by receptor and nonreceptor protein tyrosine kinases. These include epidermal growth factor receptor (egfr) kinase, src, janus-activated kinases (jak), and extracellular signal-regulated kinase (erk).
  Evidence (PMID 26260587; Mus musculus): IL10R2 recruits cytoplasmic protein Jak1 followed by phosphorylation of tyrosine at position 705 in the STAT3 (705Y-STAT3) molecule. Phosphorylated STAT3 forms a homodimer, which is then translocated to the nucleus to facilitate transcriptional regulation of target genes.
- JAK1 up-regulates the activity of STAT3 by binding.
  Evidence (PMID 24710148; Homo sapiens): The binding of lif to the lifr induces its heterodimerization with gp130. The formation of this complex results in the activation of the receptor-associated janus kinases (jaks), in the phosphorylation of receptor docking sites, and finally in the recruitment of src homology-2 (sh2) domain containing proteins such as stat3 (signal transducer and activator of transcription 3).
- JAK1 up-regulates the activity of IL10RA by phosphorylation at Tyr496 (PPALAKGyLKQDPLE), Tyr446 (AAVAFQGyLRQTRCA).
  Evidence (PMID 10433356): Binding of IL-10 to the extracellular domain of IL-10R1 activates phosphorylation of the receptor-associated Janus tyrosine kinases, JAK1 and Tyk2. These kinases then phosphorylate specific tyrosine residues (Y446 and Y496) on the intracellular domain of the IL-10R1 chain. Once phosphorylated, these tyrosine residues (and their flanking peptide sequences) serve as temporary docking sites for the latent transcription factor, STAT3 (signal transducer and activator of transcription-3).
- JAK1 up-regulates the activity of IFNGR2/INFGR1 (complex) by phosphorylation.
  Evidence (PMID 19041276; Homo sapiens, macrophage): The activation of this signaling pathway involves the binding of IFN-g to two IFN-g receptor (IFN-gR) subunits, made up of respective IFNgR1:IFNgR2 pairs, which dimerize upon IFN-g binding to form the IFN-gR complex. Two JAKs, JAK1and JAK2,which bind to each IFN-gR subunits, respectively through their N-terminal domains, both become activated by tyrosine phosphorylation in a JAK2-dependent process.
- JAK1 up-regulates the activity of ISGF3 complex (complex) by phosphorylation.
  Evidence (PMID 15120645; Homo sapiens): Despite signaling through distinct receptor complexes, type I IFNs and IFN-lambda activate similar signaling events and biological activities, consistent with their common ability to mediate an antiviral state in cells (Fig. 6). In both cases, receptor engagement leads via the activation of the Jak kinases Jak1 and Tyk2 to the activation of the IFN-stimulated gene factor 3 (ISGF3) transcription complex, composed of latent transcriptional factors of the Signal Transducers and Activators of Transcription (STAT) family, Stat1 and Stat2, and of the interferon regulatory factor (IRF) IRF9 (ISGF3g or p48).
- STAT1 increases the expression of IRF7 by transcriptional regulation (indirect).
  Evidence (PMID 16628196; Homo sapiens, keratinocyte): The activation of STAT1 by IFNs not only induces chemokine production, but also results in the expression of IRF-7 and TLR3, thus amplifying the dsRNA-provoked reaction in a positive-feedback manner during viral infection.
- STAT1 down-regulates NfKb-p65/p50 (complex) by binding.
  Evidence (PMID 16481475; Homo sapiens): Acetylated stat1 is able to interact with nf-kappab p65. As a consequence, p65 dna binding, nuclear localization, and expression of anti-apoptotic nf-kappab target genes decrease.
- STAT1 up-regulates the activity of STAT1 by binding.
  Evidence (PMID 19041276; Homo sapiens): Each STAT1 monomer becomes tyrosine phosphorylated at tyrosine 701 by the JAKs, dissociates from the receptor to form a STAT1-STAT1 homodimer which translocates to the nucleus
- STAT1 increases the expression of IL12A by transcriptional regulation (indirect).
  Evidence (PMID 19029990; Homo sapiens, macrophage): STAT1 binds as a homodimer to cis elements known as gammaactivated sequences in the promoters of the genes encoding NOS2, the MHC class II transactivator (CIITA) and IL-12, among others.
- IRF7 (Interferon regulatory factor 7) increases the expression of IFNA1 by transcriptional regulation (indirect).
  Evidence (PMID 16612387; Homo sapiens): Ikkalfa can also phosphorylate and activate interferon regulatory factor-7 (irf7), which is required for interferon-alfa (ifnalfa) production.
- NfKb-p65/p50 (complex: NFKB1, RELA) increases the expression of IL6 by transcriptional regulation (indirect).
  Evidence (PMID 20219869; Homo sapiens, skeletal muscle): Once in the nucleus, NF-kB can induce the transcription of iNOS, TNF-alpha, and IL-1, which may then promote further NF-kB activation, as well as elevate the expression of other inflammatory mediators such as CCL2 and IL-6.
- NfKb-p65/p50 (complex) up-regulates JUN by binding.
  Evidence (PMID 18174238; Homo sapiens): Chromatin immunoprecipitation (chip) analysis confirmed the serum-induced recruitment of jund to the promoter in vivo and showed that the presence of jund was dependent on the presence of p65 and p50, indicating a protein-protein-dependent mechanism of jund recruitment
- NfKb-p65/p50 (complex) up-regulates Immune_response (phenotype) (indirect).
  Evidence (PMID 12692549; Homo sapiens): The transcription factors interferon regulatory factor 3 (IRF3) and NF-B are required for the expression of many genes involved in the innate immune response.
- NfKb-p65/p50 (complex) up-regulates IL6 by transcriptional regulation (indirect).
  Evidence (PMID 20086235; Homo sapiens, macrophage): Both NF-κBs bind to a conserved DNA motif (80) that is found in numerous IL-1–responsive genes, in particular the ones encoding IκBα (81), IL-6 (82), IL-8 (18, 83,84), monocyte chemoattractant protein 1 (MCP1) (28), and cyclooxygenase 2 (COX2)
- NfKb-p65/p50 (complex) increases the expression of TNF by transcriptional regulation (indirect).
  Evidence (PMID 20219869; Homo sapiens, skeletal muscle): Once in the nucleus, NF-kB can induce the transcription of iNOS, TNF-alpha, and IL-1, which may then promote further NF-kB activation, as well as elevate the expression of other inflammatory mediators such as CCL2 and IL-6.
- NfKb-p65/p50 (complex) increases the expression of CXCL8 by transcriptional regulation (indirect).
  Evidence (PMID 19185596; Homo sapiens): S protein is a ligand for human TLR2. S protein utilizes toll-like receptor 2(TLR 2) to increase IL-8 production.Our results show that SARS S protein in a soluble form increased IL-8 production through hTLR2 ligand interaction. we have provided evidence that S protein induces IL-8 in PBMC in vitro and in THP-1 cells. The ability of S protein to increase IL-8 mRNA was mediated by activation of NF-κB possibly via TLR2 ligand and could be inhibited by the NF-κB inhibitor TPCK. The ability to detect elevated NF-κB transcription factor activity in the nucleus in response to S protein suggests that this most likely occurs by the mechanism of induction. Moreover increased secretion of IL-8 and IL-6 cytokines indicated that levels of proinflammatory mediators could be enhanced by S protein interaction with monocyte macrophages and could stimulate NK, neutrophil and monocyte migration to the site of infection.
- NfKb-p65/p50 (complex) up-regulates Inflammation (phenotype) (indirect).
  Evidence (PMID 25309941): Following GSK3β activation, NF-κB is translocated from the cytoplasm to the nucleus and binds transcriptional sites with CBP leading to an increase in the transcription of pro-inflammatory cytokines (IL-1β, TNF-α, and IL-6).
  Evidence (PMID 24168260; Homo sapiens): NF-κB, which can be activated by mitogen-activated protein kinases (MAPKs) (12), is responsible for the transcription of inflammatory factors and profibrotic cytokines, which promote an inflammatory response and fibrosis
  Evidence (PMID 20457564; Homo sapiens): The nuclear factor NF-kappaB pathway has long been considered a prototypical proinflammatory signaling pathway, largely based on the role of NF-kappaB in the expression of proinflammatory genes including cytokines, chemokines, and adhesion molecules.

Genes: 3a, 3b, 6, CCL2, CCL7, CXCL10, CXCL8, EIF2AK2, FOS, IFNA1, IFNAR1, IFNAR2, IFNB1, IFNG, IFNGR1, IFNGR2, IL10, IL10RA, IL12A, IL18, IL1B, IL1R1, IL1RN, IL6, IL6R, IL6ST, IRF7, IRF9, JAK1, JUN, N, NFKB1, RELA, S, STAT1, STAT2, STAT3, TLR2, TNF, rep